Relations of Homo sapiens PRAC1 in Comparative Toxicogenomics Database, through Pathway Commons
This database curates links between chemicals and genes. Its gene-to-gene pairs are inferred by rule, often only because both genes are linked to the same chemical, so the cited papers may not show a direct effect.

PRAC1 has its state changed by AQP7 [PMID 11972053, 32406909]; AQP9 [PMID 11972053, 19341753, 32406909]; AS3MT [PMID 28537708, 32406909]; CTSL [PMID 23968587, 32406909]; GSTO1 [PMID 16930657, 32406909]; PNP [PMID 12928150, 19248796, 32406909]; SLCO1B1 [PMID 16479312, 32406909].
PRAC1 is affected by aflatoxin B1 [PMID 27153756]; arsenite(3-) [PMID 32406909]; benzo[a]pyrene [PMID 27901495]; copper(II) sulfate [PMID 19549813]; entinostat [PMID 27188386]; sodium arsenite [PMID 28589171].
PRAC1 is in a complex with G3BP1.